Automatic matches of the figure's words to Homo sapiens gene names (unchecked): IGF1R, IGF1, FLI1, PTEN, TSC2, TSC1, RHEB, MTOR, RICTOR

Caption: Insulin Receptor substrate 1 (IRS1) and Phosphatidylinositol 3-kinases (PI3K) are activated by Insulin and/or IGF1 signaling at the insulin receptor level. PDK1 and Akt are recruited to the plasma membrane by products of PI3K, PIP2, PIP3 (phosphatidylinositol 3,4,5 trisphosphate and phosphatidylinositol 3,4 bisphosphate). After this event there is phosphorylation and activation of Akt by mTORC2 complex (mTOR + mLST8+ Rictor). This leads to a chain of activation of numerous targets by Akt. The TSC1/2 complex is also phosphorylated in this fashion. By the mechanism inactivation of TSC2's GAP activity for the small G protein Rheb is initiated. Now mTORC1 complex (mTOR + mLST8+Raptor) is activated by GTP-bound Rheb and phosphorylates proteins like S6K. This starts a negative feedback loop to modulate auto-activity, through S6K-mediated pathway decrease in the activation of PI3K. IGF1R antibody inhibits IGF1R signaling and rapalogs (Temsirolimus in this case) inhibit mTORC1 short term, and eventually inhibit mTORC 2 with chronic exposure, and also suppresses EWS-FLI1 which drives tumorigenesis in Ewing's sarcoma. EWS-FLI1 suppresses nestin.
Paper: Targeted Morphoproteomic Profiling of Ewing's Sarcoma Treated with Insulin-Like Growth Factor 1 Receptor (IGF1R) Inhibitors: Response/Resistance Signatures. Vivek Subbiah, et al. PLoS One. 2011;6(4):e18424. PMC3071831, F7
Pathway figure: Targeted Morphoproteomic Profiling of Ewing's Sarcoma Treated with Insulin-Like Growth Factor 1 Receptor (IGF1R) Inhibitors: Response/Resistance Signatures
